Relations of Homo sapiens DNM2 in PhosphoSitePlus, through Pathway Commons

DNM2 has its phosphorylation controlled by CDK1 [PMID 15302935, 18452278, 19276368, 19690332, 20889493, 21195118 and 5 more]; CDK2 [PMID 18452278, 20889493, 21195118, 21983960, 23861900, 27281782 and 1 more]; SRC [PMID 21411625, 33113375].